Class: enzyme

Members:
- hormonally up-regulated Neu-associated kinase: HUNK (hormonally up-regulated Neu-associated kinase)

Target family: HUNK subfamily